A pathway in Canis familiaris.

Steps of the pathway:
- SMO -> STK36
- PTCH -> SMO
- PTCH -> PTCH (dashed line)
- CDC2 (CDK1) -> CCNB1
- CCNB1 -> CDC2 (CDK1) (dashed line)
- GLI1 -> GLI1 (dashed line)
- GLI2 -> GLI2 (dashed line)
- GLI3 -> GLI3 (dashed line)
- SKI -> GLI3
- PTCH2 is linked to D
- PTCH2 -> SMO
- PTCH is linked to D
- CY->PM -> RAB23
- RAB23 -> RAB23 (dashed line)
- SUFU -> SUFU
- SUFU -> SUFU (dashed line)
- SAP18 -> SUFU
- SAP18 -> GLI1

Also drawn, without a connecting line: SMO; SIN3A; CCNB1

Gene products (21): GLI1, SUFU, DYRK1A, IHH, GAS1, CCNB1, PTCH2, DHH, CREBBP, CDK1, GLI3, HHIP, SHH, IGF2, SKI, RAB23, STK36, SMO, SAP18, GLI2, SIN3A

Pathway name: Hedgehog signaling pathway
Canis familiaris pathway, WikiPathways WP1141
This pathway was inferred from Homo sapiens pathway WP47(r20775)] with a 75% conversion rate.
Classified as: Hedgehog signaling pathway

The Hedgehog proteins are a family of secreted ligands that include sonic hedgehog, Indian hedgehog and desert hedgehog in humans. Binding of Hedgehog ligands to their receptors, Patched 1 and 2, prevents inhibition of a 7 transmembrane receptor called Smoothened. This leads to activation of GLI family of transcription factors (GLI1-3). Signaling through the Hedgehog pathway is essential for development of many tissues and organs. This pathway is highly conserved among metazoans. Aberrant activation of this pathway has been associated with a number of human malignancies including carcinoma of lung, esophagus, pancreas and prostate.

Source: NetPath

Diagram labels: Accession Number: NetPath 10; cellmap:10; Receptor; Ligand; PM->EN; Molecule in the pathway; Proteins in a complex interaction; Enzyme complex; Molecular Association; (Protein-protein interaction); Reaction through unknown mechanisms/molecules; CY->NU; Autophosphorylation; Acetylation; Deacetylation; Glycosylation; Methylation; Demethylation; Palmitoylation; Phosphorylation; Dephosphorylation; Proteolytic cleavage; Sumoylation; Desumoylation; Ubiquitination; Deubiquitination; Activation; Inhibition; Recruitment; Control; Translocation; Cytoplasm; Extracellular; Endosome; Endoplasmic reticulum; Golgi apparatus; Mitochondrion; Nucleus; Plasma membrane
References:
- Lum L et al. (2004) The Hedgehog response network: sensors, switches, and routers. Science. PMID 15205520
- Mohler J (1988) Requirements for hedgehod, a segmental polarity gene, in patterning larval and adult cuticle of Drosophila. Genetics. PMID 3147217